Gentianaine
KEGG compound C09960

Properties
  Formula: C6H7NO3
  Exact mass: 141.0426
  Mol weight: 141.12

Cross-references
  CAS: 58213-76-6
  PubChem: 12146
  ChEBI: 5315
  KNApSAcK: C00001975
  NIKKAJI: J82.222A
